Curated chemical-gene interactions, Comparative Toxicogenomics Database
Organism: Rattus

Interactions in context:
- GSTA2 protein affects the metabolism of [Dinitrochlorobenzene co-treated with the compound] (PMID 2375757)
- GSTA2 protein affects the metabolism of [Dinitrochlorobenzene co-treated with the compound analog] (PMID 2375757)
- GSTA3 protein affects the metabolism of [Dinitrochlorobenzene co-treated with the compound] (PMID 2375757)
- GSTA3 protein affects the metabolism of [Dinitrochlorobenzene co-treated with the compound analog] (PMID 2375757)
- GSTM1 protein affects the metabolism of [4-chloronitrobenzene analog co-treated with the compound] (PMID 8867999)
- GSTM1 protein affects the metabolism of [Dinitrochlorobenzene analog co-treated with the compound] (PMID 8867999)
- GSTM1 protein affects the metabolism of [Dinitrochlorobenzene co-treated with the compound] (PMID 2375757)
- GSTM1 protein affects the metabolism of [Dinitrochlorobenzene co-treated with the compound analog] (PMID 2375757)
- GSTM2 protein affects the metabolism of [Dinitrochlorobenzene co-treated with the compound] (PMID 2375757)
- GSTM2 protein affects the metabolism of [Dinitrochlorobenzene co-treated with the compound analog] (PMID 2375757)
- SLCO1A1 protein affects the export of the compound (PMID 15845416)
- SLCO1A4 protein affects the export of the compound (PMID 15845416)

Compound: Glutathione (MeSH D005978)
